# Junctional membrane subcomplex (Ank2-Slc8a1-Sptan1-Sptbn2)
Organism: Rattus norvegicus
Source: CORUM 5.0

Subunits:
1. 
2. Slc8a1
3. Sptan1
4. Sptbn2